Organism: Homo sapiens
Source: UbiBrowser, known E3 ligase substrates

Substrates (2):
- ACTN2 (actinin alpha 2): PMID 22972877
- FLNC (filamin C): PMID 24658274

E3 family: F-box
E3 ubiquitin ligase: FBXL22 (F-box and leucine rich repeat protein 22)
